Target: leukocyte receptor tyrosine kinase
Class: catalytic receptor
Family: Type XIX RTKs: Leukocyte tyrosine kinase (LTK) receptor family
Genes: human LTK; mouse Ltk; rat Ltk

Ligands:
- Endogenous: FAM150A [ALKAL1] (agonist, activation; human; PMID 26418745)
- Endogenous: FAM150B [ALKAL2] (agonist, activation; human; PMID 26418745)
- Approved drug: gilteritinib (inhibitor, inhibition; pIC50 9.7; human; PMID 27908881)
- belizatinib (inhibitor, inhibition; pKd 8.6; human; PMID 22734674)
- compound 20 [PMID: 30998356] (inhibitor, inhibition; pKi 6.2; human; PMID 30998356)
- compound 8e [PMID: 24432909] (inhibitor, inhibition; pIC50 8.7; human; PMID 24432909)